Uracil phosphoribosyltransferase homolog (gene UPRT, UniProt Q96BW1, HMDBP10684)

Organism: Homo sapiens
Type: enzyme
Location: Nucleus; Cytoplasm
General function: Involved in nucleoside metabolic process
Domains: Pribosyltran (PF00156)

Reactions
reaction R00966 (experimental data)

Associated metabolites
Uracil; Uridine 5'-monophosphate; Pyrophosphate; Phosphoribosyl pyrophosphate

Pathways
Pyrimidine metabolism (map00240)

Gene Ontology
Cellular component: nucleus; cytoplasm
Process: metabolic process; nitrogen compound metabolic process; cellular nitrogen compound metabolic process; nucleobase, nucleoside, nucleotide and nucleic acid metabolic process; nucleoside metabolic process; nucleobase, nucleoside and nucleotide metabolic process

References
PMID 14702039, PMID 15489334, PMID 15772651, PMID 17974005, PMID 17384901